Ip6k1, inositol hexakisphosphate kinase 1 (Rattus norvegicus)

Lipid-related gene in the LIPID MAPS Proteome Database (LMP012640). Gene ID 50560. UniProt Q9ESM0.

Synonyms: Ihpk1; Itpk6;
Map Location: 8q32
EC Number: 2.7.4.21
Summary: mouse homolog catalyzes the phosphorylation of inositol hexaphosphate; may play a role in phosphoinositide-mediated signaling [RGD, Feb 2006]
Catalytic Activity: ATP + 1D-myo-inositol 1-diphosphate 2,3,4,5,6- pentakisphosphate = ADP + 1D-myo-inositol 1,5-bis(diphosphate) 2,3,4,6-tetrakisphosphate.
Catalytic Activity: ATP + 1D-myo-inositol hexakisphosphate = ADP + 1D-myo-inositol 5-diphosphate 1,2,3,4,6-pentakisphosphate.
Function: Converts inositol hexakisphosphate (InsP6) to diphosphoinositol pentakisphosphate (InsP7/PP-InsP5). Converts 1,3,4,5,6-pentakisphosphate (InsP5) to PP-InsP4 (By similarity)
Similarity: Belongs to the inositol phosphokinase (IPK) family
Subcellular Location: Cytoplasm . Nucleus .
Reactome pathways: Inositol phosphate metabolism; Metabolism; Synthesis of IPs in the nucleus; Synthesis of pyrophosphates in the cytosol
GO function: ATP binding (IEA); inositol hexakisphosphate 1-kinase activity (IEA); inositol hexakisphosphate 3-kinase activity (IEA); inositol hexakisphosphate 5-kinase activity (IEA); inositol-1,4,5-trisphosphate 3-kinase activity (IEA)
GO process: phosphatidylinositol phosphorylation (ISS)
GO component: cytoplasm (IEA); nucleolus (IEA)
Domains: Inositol polyphosphate kinase